Oliveira2022 - GSM Model of the Xylella fastidiosa’s_iMS508 (BioModels MODEL2205020002): Valine, leucine and isoleucine biosynthesis
Organism: Xylella fastidiosa
18 reactions and 10 genes.

reaction | equation | compartment | EC | gene rule | PMID
(R)-2,3-Dihydroxy-3-methylbutanoate=>3-Methyl-2-oxobutanoicacid+H2O | (R)-2,3-Dihydroxy-3-methylbutanoate → H2O + 3-Methyl-2-oxobutanoic acid | cytoplasmic | 4.2.1.9 | B9J09_RS00410 | -
Acetyl-CoA+3-Methyl-2-oxobutanoicacid+H2O=>alpha-Isopropylmalate+CoA | H2O + 3-Methyl-2-oxobutanoic acid + Acetyl-CoA → CoA + alpha-Isopropylmalate | cytoplasmic | 2.3.3.13 | leuA [B9J09_RS06080] | -
alpha-Isopropylmalate<=>2-Isopropylmaleate+H2O | alpha-Isopropylmalate ⇌ H2O + 2-Isopropylmaleate | cytoplasmic | 4.2.1.33 | B9J09_RS03160 and leuD [B9J09_RS03165] | -
(2R,3S)-3-Isopropylmalate<=>2-Isopropylmaleate+H2O | (2R,3S)-3-Isopropylmalate ⇌ H2O + 2-Isopropylmaleate | cytoplasmic | 4.2.1.33 | B9J09_RS03160 and leuD [B9J09_RS03165] | -
L-Valine+2-Oxoglutarate<=>3-Methyl-2-oxobutanoicacid+L-Glutamate | L-Valine + 2-Oxoglutarate ⇌ L-Glutamate + 3-Methyl-2-oxobutanoic acid | cytoplasmic | 2.6.1.42, 2.6.1.6 | B9J09_RS04695 | -
L-Isoleucine+2-Oxoglutarate<=>(S)-3-Methyl-2-oxopentanoicacid+L-Glutamate | L-Isoleucine + 2-Oxoglutarate ⇌ (S)-3-Methyl-2-oxopentanoic acid + L-Glutamate | cytoplasmic | 2.6.1.42 | B9J09_RS04695 | -
L-Leucine+2-Oxoglutarate<=>4-Methyl-2-oxopentanoate+L-Glutamate | L-Leucine + 2-Oxoglutarate ⇌ 4-Methyl-2-oxopentanoate + L-Glutamate | cytoplasmic | 2.6.1.42, 2.6.1.67, 2.6.1.6 | B9J09_RS04695 | -
4-Methyl-2-oxopentanoate+CO2<=>(2S)-2-Isopropyl-3-oxosuccinate | CO2 + 4-Methyl-2-oxopentanoate ⇌ (2S)-2-Isopropyl-3-oxosuccinate | cytoplasmic | - | - | -
(2R,3S)-3-Isopropylmalate+NAD+<=>(2S)-2-Isopropyl-3-oxosuccinate+NADH+H+ | (2R,3S)-3-Isopropylmalate + NAD+ ⇌ (2S)-2-Isopropyl-3-oxosuccinate + NADH + H+ | cytoplasmic | 1.1.1.85 | B9J09_RS03170 | -
L-Threonine=>2-Oxobutanoate+Ammonia | L-Threonine → 2-Oxobutanoate + Ammonia | cytoplasmic | 4.3.1.19 | B9J09_RS06075 | -
Pyruvate+2-Oxobutanoate<=>(S)-2-Aceto-2-hydroxybutanoate+CO2 | 2-Oxobutanoate + Pyruvate ⇌ (S)-2-Aceto-2-hydroxybutanoate + CO2 | cytoplasmic | 2.2.1.6 | B9J09_RS06070 and B9J09_RS06065 | -
(S)-2-Aceto-2-hydroxybutanoate<=>(R)-3-Hydroxy-3-methyl-2-oxopentanoate | (S)-2-Aceto-2-hydroxybutanoate ⇌ (R)-3-Hydroxy-3-methyl-2-oxopentanoate | cytoplasmic | 1.1.1.86, 5.4.99.3 | ilvC [B9J09_RS06060] | -
(R)-2,3-Dihydroxy-3-methylpentanoate+NADP+<=>(R)-3-Hydroxy-3-methyl-2-oxopentanoate+NADPH+H+ | NADP+ + (R)-2,3-Dihydroxy-3-methylpentanoate ⇌ NADPH + (R)-3-Hydroxy-3-methyl-2-oxopentanoate + H+ | cytoplasmic | 1.1.1.86 | ilvC [B9J09_RS06060] | -
2-Oxobutanoate+CO2+NADH+H+=>D-erythro-3-Methylmalate+NAD+ | 2-Oxobutanoate + CO2 + NADH + H+ → D-erythro-3-Methylmalate + NAD+ | cytoplasmic | 1.1.1.85 | B9J09_RS03170 | -
(R)-2,3-Dihydroxy-3-methylbutanoate+NADP+<=>3-Hydroxy-3-methyl-2-oxobutanoicacid+NADPH+H+ | NADP+ + (R)-2,3-Dihydroxy-3-methylbutanoate ⇌ NADPH + 3-Hydroxy-3-methyl-2-oxobutanoic acid + H+ | cytoplasmic | 1.1.1.86 | ilvC [B9J09_RS06060] | -
(S)-2-Acetolactate<=>3-Hydroxy-3-methyl-2-oxobutanoicacid | (S)-2-Acetolactate ⇌ 3-Hydroxy-3-methyl-2-oxobutanoic acid | cytoplasmic | 1.1.1.86, 5.4.99.3 | ilvC [B9J09_RS06060] | -
(R)-2,3-Dihydroxy-3-methylpentanoate=>(S)-3-Methyl-2-oxopentanoicacid+H2O | (R)-2,3-Dihydroxy-3-methylpentanoate → (S)-3-Methyl-2-oxopentanoic acid + H2O | cytoplasmic | 4.2.1.9 | B9J09_RS00410 | -
2Pyruvate=>(S)-2-Acetolactate+CO2 | 2 Pyruvate → (S)-2-Acetolactate + CO2 | cytoplasmic | 2.2.1.6 | B9J09_RS06070 and B9J09_RS06065 | -